LndYR regulon
Beutenbergia cavernae DSM 12333, RegPrecise 3

Biological process: Antibiotic resistance
Regulator family: GntR/Others
Regulator locus tag: Bcav_0983
Regulog: LndYR - Micrococcineae
Regulator type: Transcription factor
Size: 3 genes in 1 operons
Method: comparative genomics reconstruction; positions are relative to the first gene's start codon

Regulated operons:
Operon lndYR-lndWA-lndWP
  Site: CTTGTACTATCTTCTTAGTGGAAC at -40 (score 4.8)
  lndYR (Bcav_0983): Transcriptional regulator of landomycin production, GntR family
  lndWA (Bcav_0982): Landomycin ABC transporter, ATP-binding protein
  lndWP (Bcav_0981): Landomycin ABC transporter, permease protein
